MPG
Type: protein
Organism: Homo sapiens
Identifier: P29372
Protein name: DNA-3-methyladenine glycosylase

Targets:
MPG destabilizes IGBP1 by monoubiquitination. PMID 22613722
MPG destabilizes PPP2CA by polyubiquitination. PMID 25207814
MPG destabilizes STK36 by polyubiquitination. PMID 25278022